roseopurpurin C biosynthetic gene cluster (FunBGCs FBGC00683)

Organism: Aspergillus uvarum CBS 121591
Core enzymes: NR-PKS

Genes, in cluster order
- rosA (BO82DRAFT_311144; PYH81296.1; 498 aa, -): cytochrome P450 monooxygenase RosA
- rosB (BO82DRAFT_311149; PYH81297.1; 312 aa, +): decarboxylase RosB
- rosC (BO82DRAFT_354743; PYH81298.1; 349 aa, -): short-chain dehydrogenase/reductase RosC
- rosD (BO82DRAFT_93205; PYH81299.1; 181 aa, +): epimerase RosD
- rosE (BO82DRAFT_93046; PYH81300.1; 284 aa, -): hypothetical protein RosE
- rosF (BO82DRAFT_415977; PYH81301.1; 402 aa, +): methyltransferase RosF
- rosG (BO82DRAFT_354748; PYH81302.1; 295 aa, -): cyclin-dependent kinase 2 RosG
- rosH (BO82DRAFT_365195; PYH81303.1; 381 aa, -): transcription factor RosH
- rosI (BO82DRAFT_402569; PYH81304.1; 566 aa, +): major facilitator superfamily transporter RosI
- rosJ (BO82DRAFT_311162; PYH81305.1; 2619 aa, -): polyketide synthase RosJ
- rosK (BO82DRAFT_93350; PYH81306.1; 512 aa, +): cytochrome P450 monooxygenase RosK

References: PMID 37983497, doi:10.1073/pnas.2310522120